Participants:
- 4,4-dimethyl-5alpha-cholesta-8,24-dien-3beta-ol [14-demethyllanosterol]: CHEBI:18364; formula C29H48O, charge 0; SMILES CC(C)=CCC[C@@H](C)[C@H]1CC[C@H]2C3=C(CC[C@]12C)[C@@]1(C)CC[C@H](O)C(C)(C)[C@@H]1CC3
- O2 [dioxygen]: CHEBI:15379; formula O2, charge 0; SMILES O=O
- 2 x Fe(II)-[cytochrome b5]: GENERIC:10438; reactive part Fe(2+) (CHEBI:29033)
- 2 x H(+) [hydron]: CHEBI:15378; formula H, charge 1; SMILES [H+]
- 4alpha-hydroxymethyl-4beta-methylzymosterol [4α-hydroxymethyl-4β-methylzymosterol]: CHEBI:87289; formula C29H48O2, charge 0; SMILES CC(C)=CCC[C@@H](C)[C@H]1CC[C@H]2C3=C(CC[C@]12C)[C@@]1(C)CC[C@H](O)[C@@](C)(CO)[C@@H]1CC3
- H2O [water]: CHEBI:15377; formula H2O, charge 0; SMILES O
- 2 x Fe(III)-[cytochrome b5]: GENERIC:10439; reactive part Fe(3+) (CHEBI:29034)
Reaction SMILES (left to right): [H][C@@]12CC[C@]([H])([C@H](C)CCC=C(C)C)[C@@]1(C)CCC1=C2CC[C@@]2([H])C(C)(C)[C@@H](O)CC[C@]12C.[Fe+2].[Fe+2].O=O.[H+].[H+]>>[H][C@@]12CCC3=C(CC[C@@]4(C)[C@@]3([H])CC[C@]4([H])[C@H](C)CCC=C(C)C)[C@@]1(C)CC[C@H](O)[C@@]2(C)CO.[Fe+3].[Fe+3].[H]O[H]
Status: approved, chemically balanced.

Literature: PMID:23583456, PMID:21285510

These participants make up RHEA:47060: 4,4-dimethyl-5alpha-cholesta-8,24-dien-3beta-ol + 2 Fe(II)-[cytochrome b5] + O2 + 2 H(+) = 4alpha-hydroxymethyl-4beta-methylzymosterol + 2 Fe(III)-[cytochrome b5] + H2O
